Pentose and glucuronate interconversion in Shigella flexneri serotype 5b (strain 8401)

Class: Carbohydrate metabolism

Member: Altronate oxidoreductase, gene uxaB (SFV_1580), UniProt Q0T4K8, EC 1.1.1.58
  D-altronate + NAD(+) = keto-D-tagaturonate + NADH + H(+) [RHEA:17813]
  Evidence for the pathway: by sequence model
Member: Uronate isomerase, gene uxaC (SFV_3133), UniProt Q0T0H6, EC 5.3.1.12
  D-glucuronate = D-fructuronate [RHEA:13049]
  aldehydo-D-galacturonate = keto-D-tagaturonate [RHEA:27702]
  Evidence for the pathway: by sequence model
Member: Mannonate dehydratase, gene uxuA (SFV_4204), UniProt Q0SXM7, EC 4.2.1.8
  D-mannonate = 2-dehydro-3-deoxy-D-gluconate + H2O [RHEA:20097]
  Cofactors: Fe(2+), Mn(2+)
  Function: Catalyzes the dehydration of D-mannonate.
  Evidence for the pathway: by sequence model
